A drug

Properties
  Formula: C20H31NO3
  Exact mass: 333.2304
  Mol weight: 333.46

Efficacy
  Antitussive

Name of this drug: Pentoxyverine (INN)
KEGG drug D08334
Also called: Sedotussin (TN)

Classification
  Anatomical Therapeutic Chemical (ATC) classification > R RESPIRATORY SYSTEM > R05 COUGH AND COLD PREPARATIONS > R05D COUGH SUPPRESSANTS, EXCL. COMBINATIONS WITH EXPECTORANTS > R05DB Other cough suppressants > R05DB05 Pentoxyverine
  Risk category of Japanese OTC drugs > Second-class OTC drugs > Inorganic and organic chemicals > Pentoxyverine

Comment
  ATC code: R05DB05
  Chemical structure group: DG01084
  Product (DG01084): D01260<JP>

Cross-references
  CAS: 77-23-6
  PubChem: 96025021
  LigandBox: D08334
  NIKKAJI: J4.198J
